Relations of Homo sapiens FOXO4 in Comparative Toxicogenomics Database, through Pathway Commons
Pathway Commons computed the links between genes from records about chemicals. Many just mean that two genes share a chemical or a treatment in the cited papers.

FOXO4 controls expression of BCL2L11 [PMID 12637528, 12913110, 14981546, 15824087, 16266983, 16373335 and 9 more]; CCND1 [PMID 21179458]; CDKN1B [PMID 10783894, 11094066, 14981546, 15905404, 16266983, 18787071 and 5 more]; TNFRSF10A [PMID 21179458]; TNFRSF10B [PMID 21179458].
FOXO4 has its expression controlled by NNT [PMID 36336710].
FOXO4 has its state changed by IGF1 [PMID 30726812]; INS [PMID 10102273, 10217147, 10358014, 10480625, 10913147, 11779849 and 3 more].
FOXO4 is affected by 17beta-estradiol [PMID 31614463]; 2-palmitoylglycerol [PMID 37199045]; 3-Nitrobenzanthrone [PMID 34036453]; 5-aza-2'-deoxycytidine [PMID 23300844]; Aflatoxin B2 alpha [PMID 30157460]; Arsenic Trioxide [PMID 31539632]; BKM120 [PMID 31539632]; Copper [PMID 16973122]; DDE [PMID 27589886]; FR900359 [PMID 37730182]; LY294002 [PMID 30726812]; NMN zwitterion [PMID 36336710]; Resveratrol [PMID 17550345, 21179458]; Zinc deficiency [PMID 16973122]; all-trans-retinoic acid [PMID 15498508]; atrazine [PMID 22378314, 29505797]; azoxystrobin [PMID 33512557]; benzo[a]pyrene [PMID 20624995, 27901495, 30726812]; bisphenol A [PMID 31601247, 31715268, 33221593]; cadmium dichloride [PMID 27510461]; calcitriol [PMID 21592394]; cisplatin [PMID 23300844, 27392435, 27594783]; clothianidin [PMID 29044138]; copper(II) sulfate [PMID 16973122]; cyclosporin A [PMID 25562108].
FOXO4 is affected by deguelin [PMID 33512557]; doxorubicin [PMID 29803840]; fonofos [PMID 22847954]; fulvestrant [PMID 31601247]; geraniol [PMID 27683099]; malathion [PMID 32069766]; nickel atom [PMID 24768652, 25583101]; niclosamide [PMID 36318118]; parathion [PMID 22847954]; perfluorononanoic acid [PMID 32588087]; picoxystrobin [PMID 33512557]; rotenone [PMID 33512557]; silicon dioxide [PMID 25895662]; sodium dodecyl sulfate [PMID 31734321]; sunitinib [PMID 31533062]; tamibarotene [PMID 15498508]; terbufos [PMID 22847954]; testosterone [PMID 21592394]; thapsigargin [PMID 29453283]; trichostatin A [PMID 28542535]; tris(2-butoxyethyl) phosphate [PMID 29024780]; urethane [PMID 28818685]; wortmannin [PMID 16973122]; zinc sulfate [PMID 16973122].